Arsenic Trioxide
Anas, Comparative Toxicogenomics Database, MeSH D000077237

Arsenic Trioxide results in increased expression of protein:
- NRF1 (PMID 34896432)
